A biochemical reaction

Equation:
L-Valine + NADP+ + H2O <=> 3-Methyl-2-oxobutanoic acid + Ammonia + NADPH + H+

Compounds:
  H2O (C00001, H2O)
  NADPH (C00005, C21H30N7O17P3)
  NADP+ (C00006, C21H29N7O17P3)
  Ammonia (C00014, NH3)
  H+ (C00080, H)
  3-Methyl-2-oxobutanoic acid (C00141, C5H8O3)
  L-Valine (C00183, C5H11NO2)

Substrate-product pairs:
  NADPH / NADP+ (RC00001)
  3-Methyl-2-oxobutanoic acid / L-Valine (RC00036)

This reaction is L-valine:NADP+ oxidoreductase (deaminating).
KEGG reaction R01212

Enzymes:
  valine dehydrogenase (NADP+) (EC 1.4.1.8)

Orthologs:
  valine dehydrogenase (NAD+) (vdh, K00271)

Cross-references:
  RHEA: 11159
